MNXR154069: Oxidation of fluvastatin to 5-hydroxy-fluvastatin in hepatocytes

Reaction: H(+) + O2 + NADPH + Fluvastatin = NADP(+) + 5-hydroxy-fluvastatin + H2O
Mass and charge balanced.

The same reaction in each source database:
- BiGG 5OHFVShc (Oxidation of fluvastatin to 5-hydroxy-fluvastatin in hepatocytes): H2O H2O + Nicotinamide adenine dinucleotide phosphate + 5-hydroxy-fluvastatin = H+ + Nicotinamide adenine dinucleotide phosphate - reduced + O2 O2 + Fluvastatin
